Curated chemical-gene interactions, Comparative Toxicogenomics Database
Organism: Mus musculus

Interactions in context:
- PTGS2 protein results in increased abundance of the compound (PMID 12538810)
- [PTGS2 protein results in increased abundance of the compound] inhibits the reaction [Sodium Salicylate inhibits the reaction [PTGS2 protein results in increased metabolism of Arachidonic Acid]] (PMID 12538810)
- [PTGS2 protein results in increased abundance of the compound] inhibits the reaction [Sodium Salicylate results in decreased activity of PTGS2 protein] (PMID 12538810)

Effects on cell and tissue processes:
- [bisphenol A affects prostaglandin metabolic process] which results in decreased abundance of the compound, in Serum (PMID 38882385)

Compound: prostaglandin G2 (MeSH C038291)
